mannose-(inositol-P)2-ceramide, ceramide-2 (24C), yeast-specific (cpd15255) in ModelSEED biochemistry

formula C60H115NO25P2, charge -2, mass 1311.0

BiGG mip2c224_SC

Formed in:
- 0.01 1-Phosphatidyl-myo-inositol + 0.01 mannose-inositol phosphorylceramide, ceramide-2 (24C), yeast-specific <=> 0.01 1,2-Diacylglycerol, yeast-specific + 0.01 mannose-(inositol-P)2-ceramide, ceramide-2 (24C), yeast-specific (rxn09591)
Consumed in:
- H2O + 0.01 mannose-(inositol-P)2-ceramide, ceramide-2 (24C), yeast-specific <=> H+ + Ceramide-2 Phytosphingosine:n-C24:0) + Mannose-(inositol-P)2 (rxn13349)